Category: cytoplasmic membrane-bound vesicle
Organism: Homo sapiens
Source: LOCATE, location

Members (127):
1. ADAMTS1, ADCYAP1, ADGRL4, ANK2, ANXA7, AP1G1, AP1G2, AP1M1, AP1M2, AP1S1, AP1S2, AP1S3, AP2A1, AP3B1, AP3B2, AP3S2, APPBP2, AQP2, AQP5, AQP6, ATM, AZU1, BICD1, BLOC1S6, CADPS, CADPS2, CASKIN1, CERKL, CHMP4A, CLCN3, CLINT1, CLTC, CST7, DGKD, DGKH, DMXL2, DNAJC5, DNM1, DOC2A, DPP7, DSC1, EHD3, EPN2, EPS15, FGFR3, GGA3, GKN1, GPRC5A, HIP1R, HSPA9
2. ITSN1, KIF1B, LAMP2, M6PR, MALL, MAPK8IP3, MYO6, N4BP3, NCS1, NEU1, NPTX1, NUMB, PCSK2, PGAP3, PGK1, PICALM, PRKN, PRSS16, RAB11FIP1, RAB11FIP3, RAB11FIP4, RAB29, RAB3C, RAB3GAP2, RAB6A, RAB6C, RAB8B, RASIP1, REG1A, RHOBTB1, RIMS1, RIN2, RIN3, SCAMP5, SEC23A, SEC31A, SEL1L, SEPTIN6, SERHL, SERPINB5, SLC18A2, SLC30A2, SLC30A7, SLC30A8, SLC32A1, SLC39A3, SLC6A16, SNAP23, SNAP29, SORBS2
3. STOM, STXBP5, SV2B, SYN3, SYNGAP1, SYPL1, SYT1, SYT11, SYT4, SYT5, SYT7, SYTL5, TAOK2, TLR1, TRAF7, UQCC1, VAMP1, VNN2, VPS37C, VTI1B, WDR7, WHRN, WIPF1, YKT6, ZDHHC8, ZFYVE1, ZNRF1